SBML model, repository sybila/biodivine-boolean-models: Death Receptor Signaling

Publication: PMID 20221256

Cytokines such as TNF and FASL can trigger death or survival depending on cell lines and cellular conditions. The mechanistic details of how a cell chooses among these cell fates are still unclear. The understanding of these processes is important since they are altered in many diseases, including cancer and AIDS. Using a discrete modelling formalism, we present a mathematical model of cell fate decision recapitulating and integrating the most consistent facts extracted from the literature. This model provides a generic high-level view of the interplays between NFkappaB pro-survival pathway, RIP1-dependent necrosis, and the apoptosis pathway in response to death receptor-mediated signals. Wild type simulations demonstrate robust segregation of cellular responses to receptor engagement. Model simulations recapitulate documented phenotypes of protein knockdowns and enable the prediction of the effects of novel knockdowns. In silico experiments simulate the outcomes following ligand removal at different stages, and suggest experimental approaches to further validate and specialise the model for particular cell types. We also propose a reduced conceptual model implementing the logic of the decision process. This analysis gives specific predictions regarding cross-talks between the three pathways, as well as the transient role of RIP1 protein in necrosis, and confirms the phenotypes of novel perturbations. Our wild type and mutant simulations provide novel insights to restore apoptosis in defective cells. The model analysis expands our understanding of how cell fate decision is made. Moreover, our current model can be used to assess contradictory or controversial data from the literature. Ultimately, it constitutes a valuable reasoning tool to delineate novel experiments.

Compartments: extracellular; cytosol

Species
- FADD [extracellular]: symbol S_10; fixed. Fas (TNFRSF6)-associated via death domain [Homo sapiens(human)] Uniprot ID: Q13158
- TNF [extracellular]: symbol S_17; fixed. tumor necrosis factor (TNF superfamily, member 2) UniProt Accession ID: P01375
- FASL [extracellular]: symbol S_23; fixed. Fas ligand (TNF superfamily, member 6) UniProt Accession ID: P48023
- BAX [cytosol]: symbol S_1; initial 0; levels 0-1. BAX represents BAX (or BAK) activation by insertion into the outer membrane of mitochondria and oligomerization [1]. BCL2-associated X protein [
- apoptosome [cytosol]: symbol S_2; initial 0; levels 0-1. Represents the apoptosome, an multimeric protein complex that mediates the activation of apoptosis [1,2].
- SMAC [cytosol]: symbol S_3; initial 0; levels 0-1. Diablo, IAP-binding mitochondrial protein [Homo sapiens(human)]
- IKK [cytosol]: symbol S_4; initial 0; levels 0-1. Inhibitor of kappa light polypeptide gene enhancer in B-cells, kinase beta [Homo sapiens(human)]
- cFLIP [cytosol]: symbol S_5; initial 0; levels 0-1. CASP8 and FADD-like apoptosis regulator [Homo sapiens(human)]
- BCL2 [cytosol]: symbol S_6; initial 0; levels 0-1. B-Cell CLL/lymphoma 2 UniProt ID: P10415 Gene Name: BCL2 Gene ID: 596
- CASP8 [cytosol]: symbol S_7; initial 0; levels 0-1. Caspase 8, apoptosis-related cysteine peptidase [Homo sapiens
- ATP [cytosol]: symbol S_8; initial 0; levels 0-1. Adenosine Triphosphate Pubchem ID: 5957
- DISC-TNF [cytosol]: symbol S_9; initial 0; levels 0-1. DISC-TNF (TNF complex II) is a protein complex that acts as a signaling platform that assembles following TNFR1 engagement [1].
- XIAP [cytosol]: symbol S_11; initial 0; levels 0-1. X-linked inhibitor of apoptosis [Homo sapiens (human)]
- RIP1 [cytosol]: symbol S_12; initial 0; levels 0-1. Receptor (TNFRSF)-interacting serine-threonine kinase 1 [Homo sapiens(human
- TNFR [cytosol]: symbol S_13; initial 0; levels 0-1. TNFR represents the engagement of TNF receptor by TNF [1]. Tumor necrosis factor receptor superfamily, member 1A [Homo sapiens
- cIAP [cytosol]: symbol S_14; initial 0; levels 0-1. cIAP stands for cIAP1 or cIAP2 [1]. Baculoviral IAP repeat containing 3 [Homo sapiens
- CASP3 [cytosol]: symbol S_15; initial 0; levels 0-1. Caspase 3, apoptosis-related cysteine peptidase [Homo sapiens
- survival [cytosol]: symbol S_16; initial 0; levels 0-1. Represents cell survival [1].
- NFkB [cytosol]: symbol S_18; initial 0; levels 0-1. Nuclear factor of kappa light polypeptide gene enhancer in B-cells 1 [Homo sapiens(human)] UniProt Accession ID: P19838
- NonACD [cytosol]: symbol S_19; initial 0; levels 0-1. Represents Non-apoptotic Cell Death [1].
- RIP1k [cytosol]: symbol S_20; initial 0; levels 0-1. RIP1K represents to the kinase activity of RIP1 [1]. Receptor (TNFRSF)-interacting serine-threonine kinase 1 [Homo sapiens
- RIP1ub [cytosol]: symbol S_21; initial 0; levels 0-1. RIP1ub represents the K63-linked ubiquitin conjugation of RIP1 [1]. Receptor (TNFRSF)-interacting serine-threonine kinase 1 [Homo sapiens
- ROS [cytosol]: symbol S_22; initial 0; levels 0-1. Represents reactive oxygen intermediaries/species.
- MPT [cytosol]: symbol S_24; initial 0; levels 0-1. MPT represents the permeabilization of necrotic mitochondria [1].
- MOMP [cytosol]: symbol S_25; initial 0; levels 0-1. Represents mitochondrial outer membrane permeabilisation [1].
- apoptosis [cytosol]: symbol S_26; initial 0; levels 0-1. Represents the cell event: apoptosis [1, 2].
- Cyt_c [cytosol]: symbol S_27; initial 0; levels 0-1. Cyt_c represents the release of cytochrome c from the mitochondria [1]. Cytochrome c
- DISC-FAS [cytosol]: symbol S_28; initial 0; levels 0-1. DISC-FAS is a protein complex that acts as a signaling platform [1].

Logical rules
- BAX [cytosol]: level 1 if S_7 = 1 and not (S_6 = 1); otherwise 0
   inputs: BCL2 [cytosol] (inhibits), CASP8 [cytosol] (activates)
   Casp8 activates Bax, while BCL2 inhibits BAX and is dominant over the activity of Casp8 [1].
- apoptosome [cytosol]: level 1 if S_27 = 1 and S_8 = 1 and not (S_11 = 1); otherwise 0
   inputs: XIAP [cytosol] (inhibits), ATP [cytosol] (activates), Cyt_c [cytosol] (activates)
   Cyt_c and ATP are bother required for the activation of the apoptosome. XIAP is a negative regulator of the apoptosome and is dominant over both positive regulators [1].
- SMAC [cytosol]: level 1 if S_25 = 1; otherwise 0
   inputs: MOMP [cytosol] (activates)
   MOMP activates SMAC [1].
- IKK [cytosol]: level 1 if S_21 = 1; otherwise 0
   inputs: RIP1ub [cytosol] (activates)
   RIP1ub activates IKK [1].
- cFLIP [cytosol]: level 1 if S_18 = 1; otherwise 0
   inputs: NFkB [cytosol] (activates)
   NFkB activates cFLIP [1].
- BCL2 [cytosol]: level 1 if S_18 = 1; otherwise 0
   inputs: NFkB [cytosol] (activates)
   NFkB activated BCL2 [1].
- CASP8 [cytosol]: level 1 if S_15 = 1 and not (S_5 = 1) or S_28 = 1 and not (S_5 = 1) or S_9 = 1 and not (S_5 = 1); otherwise 0
   inputs: DISC-TNF [cytosol] (activates), CASP3 [cytosol] (activates), cFLIP [cytosol] (inhibits), DISC-FAS [cytosol] (activates)
   CASP3, DISC-FAS and DISC-TNF are each independent activators of CASP8. cFLIP is a negative regulator of CASP8 and is dominant over all positive regulators [1].
- ATP [cytosol]: level 1 if not (S_24 = 1); otherwise 0
   inputs: MPT [cytosol] (inhibits)
   MPT deactivates ATP [1].
- DISC-TNF [cytosol]: level 1 if S_13 = 1 and S_10 = 1; otherwise 0
   inputs: FADD [extracellular] (activates), TNFR [cytosol] (activates)
   FADD and TNFR must both be active to form DISC-TNF [1,2].
- XIAP [cytosol]: level 1 if S_18 = 1 and not (S_3 = 1); otherwise 0
   inputs: NFkB [cytosol] (activates), SMAC [cytosol] (inhibits)
   NFkB activates XIAP, while SMAC inhibits XIAP and is dominant over NFkB [1].
- RIP1 [cytosol]: level 1 if S_13 = 1 and not (S_7 = 1) or S_28 = 1 and not (S_7 = 1); otherwise 0
   inputs: CASP8 [cytosol] (inhibits), DISC-FAS [cytosol] (activates), TNFR [cytosol] (activates)
   RIP1 can be activated by TNFR or DISC-FAS, but is deactivated by CASP8 [1].
- TNFR [cytosol]: level 1 if S_17 = 1; otherwise 0
   inputs: TNF [extracellular] (activates)
   TNF binds its receptor and activates it [1].
- cIAP [cytosol]: level 1 if S_18 = 1 and not (S_3 = 1) or S_14 = 1 and not (S_3 = 1); otherwise 0
   inputs: NFkB [cytosol] (activates), SMAC [cytosol] (inhibits), cIAP [cytosol] (activates)
   NFkB and cIAP activate cIAP. SMAC deactivates cIAP and is dominant over both activators [1].
- CASP3 [cytosol]: level 1 if S_2 = 1 and not (S_11 = 1); otherwise 0
   inputs: apoptosome [cytosol] (activates), XIAP [cytosol] (inhibits)
   The apoptosome activates CASP3 and XIAP deactivates CASP3 and is dominant over the activity of apoptosome [1].
- survival [cytosol]: level 1 if S_18 = 1; otherwise 0
   inputs: NFkB [cytosol] (activates)
   NFkB activates survival [1].
- NFkB [cytosol]: level 1 if S_4 = 1 and not (S_15 = 1); otherwise 0
   inputs: CASP3 [cytosol] (inhibits), IKK [cytosol] (activates)
   IKK activates NFkB, while CASP3 deactivates NFkB and is dominant over IKK [1].
- NonACD [cytosol]: level 1 if not (S_8 = 1) or not (S_8 = 1); otherwise 0
   inputs: ATP [cytosol] (inhibits)
   NonACD is activate in the absence of ATP [1].
- RIP1k [cytosol]: level 1 if S_12 = 1; otherwise 0
   inputs: RIP1 [cytosol] (activates)
    RIP1 activates RIP1k [1,2].
- RIP1ub [cytosol]: level 1 if S_14 = 1 and S_12 = 1; otherwise 0
   inputs: RIP1 [cytosol] (activates), cIAP [cytosol] (activates)
   RIP1 and cIAP are both required for activation of RIP1ub [1].
- ROS [cytosol]: level 1 if S_20 = 1 and not (S_18 = 1) or S_24 = 1 and not (S_18 = 1); otherwise 0
   inputs: NFkB [cytosol] (inhibits), RIP1k [cytosol] (activates), MPT [cytosol] (activates)
   MPT and RIP1k can each activate ROS, while NFkB inhibits ROS and is dominant over both activators [1].
- MPT [cytosol]: level 1 if S_22 = 1 and not (S_6 = 1); otherwise 0
   inputs: BCL2 [cytosol] (inhibits), ROS [cytosol] (activates)
   MPT is activated by ROS and deactivated by BCL2. BCL2 is dominant over ROS [1].
- MOMP [cytosol]: level 1 if S_1 = 1 or S_24 = 1; otherwise 0
   inputs: BAX [cytosol] (activates), MPT [cytosol] (activates)
   MOMPcan be activated by either BAX or MPT [1].
- apoptosis [cytosol]: level 1 if S_15 = 1; otherwise 0
   inputs: CASP3 [cytosol] (activates)
   Casp3 activates apoptosis [1,2,3].
- Cyt_c [cytosol]: level 1 if S_25 = 1; otherwise 0
   inputs: MOMP [cytosol] (activates)
   MOMP activates Cyt_c [1].
- DISC-FAS [cytosol]: level 1 if S_23 = 1 and S_10 = 1; otherwise 0
   inputs: FASL [extracellular] (activates), FADD [extracellular] (activates)
   FADD and FASL activate DISC-FAS [1,2].